Organism: Arabidopsis thaliana
Source: PlantGSEA

Genes (164):
ABCG13, ABCG22, AFP3, AG, AGF2, AGL15, AGL20, AGL44, AILP1, ANL2, AP2, ARF11, ARF2, AT1G02070, AT1G02190, AT1G03710, AT1G11050, AT1G11730, AT1G12080, AT1G19330, AT1G19650, AT1G23390, AT1G29270, AT1G34750, AT1G49230,
AT1G50290, AT1G64380, AT1G68710, AT1G72500, AT1G75580, AT1G75880, AT2G15320, AT2G16760, AT2G25150, AT2G26520, AT2G35820, AT2G38970, AT2G40130, AT2G40435, AT2G41990, AT2G43620, AT3G06750, AT3G07450, AT3G12320, AT3G16650, AT3G19370, AT3G27770, AT3G43960, AT3G47680, AT3G50270,
AT3G52480, AT3G55710, AT3G60690, AT3G63460, AT4G02540, AT4G04630, AT4G13210, AT4G16490, AT4G16770, AT4G17670, AT4G19240, AT4G21870, AT4G24050, AT4G25170, AT4G27240, AT4G30490, AT5G02890, AT5G04020, AT5G07030, AT5G13400, AT5G14550, AT5G24710, AT5G43680, AT5G44680, AT5G49120,
AT5G58900, AT5G60400, AT5G61590, AT5G62360, AT5G64220, AT5G64640, AT5G64870, BBX29, BLH2, BXL1, CER1, CER2, CLE27, CYS2, DAN1, DFL2, DIN10, DREB1A, DRT100, EXO, EXPA1, FER1, FLP, GA20OX1, GBF2,
GPAT6, GRF1, HB21, HEC1, HIPP20, HP6, IDD2, JMT, LBD39, LOX2, LUP2, MEE3, MYB16, MYBL2, NF-YA2, OZF2, PAR1, PATL2, PCAP1, PDCB4, PERK4, PHOT1, PHT4;2, PHYA, PIN1,
PKS2, PLAT2, PUM23, PUM9, PYL2, RAP2.7, RAV1, RD20, REF4, RGL1, RGS1, RIC7, RL2, RLP29, RPL3B, RRTF1, RWA1, SARD1, SDD1, SHN1, SHP1, SHP2, SHV3, SPA4, SPL4,
STZ, SYP121, SZF1, TAA1, TCP9, TOE3, TPPD, UGT71C3, UGT76C2, WRKY22, WRKY23, XTH15, ZFP7, ZFP8

Gene set: AP2_CONFIRMED
Confirmed target genes of transcription factor: AP2
Collection: other
